MNXR172947: isocitrate dehydrogenase (NADP(+))

Reaction: Enzyme-inhibitor complex (MNXM1099741) = IDH1 (MNXM1100238) + Demeclocycline (MNXM819788)
Not balanced or not checked.
Compounds:
- Enzyme-inhibitor complex (MNXM1099741; sabiorkM:30233)
- IDH1 (MNXM1100238; sabiorkM:31254)
- Demeclocycline (MNXM819788; sabiorkM:31257), C21H21ClN2O8, charge 0, SMILES CN(C)[C@@H]1C(=O)C(C(=N)O)=C(O)[C@@]2(O)C(=O)C3=C(O)C4=C(O)C=CC(Cl)=C4[C@@H](O)[C@H]3C[C@@H]12
EC numbers: 1.1.1.42 (isocitrate dehydrogenase (NADP(+)))

The same reaction in each source database:
- SABIO-RK 15179: IDH1 + Demeclocycline = Enzyme-inhibitor complex
